A glycan

Properties:
- Mass: 1639.4
- Composition: (Glc)10

Name of this glycan: (Glc)10
KEGG glycan G05456

Cross-references:
- CCSD
- GlyTouCan: G93957CZ
- JCGGDB: JCGG-STR011682
